Organism: Hahella chejuensis (strain KCTC 2396)

Member: Cobyric acid synthase, gene cobQ (HCH_00962), UniProt Q2SNC4
  Function: Catalyzes amidations at positions B, D, E, and G on adenosylcobyrinic A,C-diamide. NH(2) groups are provided by glutamine, and one molecule of ATP is hydrogenolyzed for each amidation.
  Evidence for the pathway: by sequence model

Sub-pathway: precorrin-2 from uroporphyrinogen III
Step 1 of 1: Siroheme synthase, gene cysG (HCH_02450), UniProt Q2SJB7, EC 2.1.1.107, 1.3.1.76, 4.99.1.4
  uroporphyrinogen III + 2 S-adenosyl-L-methionine = precorrin-2 + 2 S-adenosyl-L-homocysteine + H(+) [RHEA:32459]
  precorrin-2 + NAD(+) = sirohydrochlorin + NADH + 2 H(+) [RHEA:15613]
  siroheme + 2 H(+) = sirohydrochlorin + Fe(2+) [RHEA:24360]
  Function: Multifunctional enzyme that catalyzes the SAM-dependent methylations of uroporphyrinogen III at position C-2 and C-7 to form precorrin-2 via precorrin-1. Then it catalyzes the NAD-dependent ring dehydrogenation of precorrin-2 to yield sirohydrochlorin. Finally, it catalyzes the ferrochelation of sirohydrochlorin to yield siroheme.
  Evidence for the pathway: by sequence model

Sub-pathway: sirohydrochlorin from precorrin-2
Step 1 of 1: Siroheme synthase, gene cysG (HCH_02450), UniProt Q2SJB7, EC 2.1.1.107, 1.3.1.76, 4.99.1.4
  uroporphyrinogen III + 2 S-adenosyl-L-methionine = precorrin-2 + 2 S-adenosyl-L-homocysteine + H(+) [RHEA:32459]
  precorrin-2 + NAD(+) = sirohydrochlorin + NADH + 2 H(+) [RHEA:15613]
  siroheme + 2 H(+) = sirohydrochlorin + Fe(2+) [RHEA:24360]
  Function: Multifunctional enzyme that catalyzes the SAM-dependent methylations of uroporphyrinogen III at position C-2 and C-7 to form precorrin-2 via precorrin-1. Then it catalyzes the NAD-dependent ring dehydrogenation of precorrin-2 to yield sirohydrochlorin. Finally, it catalyzes the ferrochelation of sirohydrochlorin to yield siroheme.
  Evidence for the pathway: by sequence model

Sub-pathway: cob(II)yrinate a,c-diamide from sirohydrochlorin (anaerobic route)
Step 6 of 10: Cobalt-precorrin-5B C(1)-methyltransferase, gene cbiD (HCH_06469), UniProt Q2S8B2, EC 2.1.1.195
  Co-precorrin-5B + S-adenosyl-L-methionine = Co-precorrin-6A + S-adenosyl-L-homocysteine [RHEA:26285]
  Function: Catalyzes the methylation of C-1 in cobalt-precorrin-5B to form cobalt-precorrin-6A.
  Evidence for the pathway: by sequence model

Pathway: adenosylcobalamin biosynthesis (cofactor biosynthesis) in Hahella chejuensis (strain KCTC 2396).
